Reaction class: C1b-C1c:*-O1a:C1b+C5a-C1b+C1c; C5a-C1c:*-*:C1b+C5a+O5a-C1c+C5a+O1a
KEGG reaction class RC01939 (atom-type changes at the reaction centre, the different atoms and the matched atoms)

## Substrate-product pairs
S-Methyl-5-thio-D-ribulose 1-phosphate / 2,3-Diketo-5-methylthiopentyl-1-phosphate

## Reactions
S-Methyl-5-thio-D-ribulose 1-phosphate <=> 2,3-Diketo-5-methylthiopentyl-1-phosphate + H2O (R07392)

## Pathways
Cysteine and methionine metabolism (rn00270)
Metabolic pathways (rn01100)

## Orthologs
methylthioribulose-1-phosphate dehydratase [EC:4.2.1.109] (K08964)
methylthioribulose 1-phosphate dehydratase / enolase-phosphatase E1 [EC:4.2.1.109 3.1.3.77] (K16054)
